MNXR94792: 2-dehydropantoate formaldehyde-lyase (3-methyl-2-oxobutanoate-forming)

Reaction: formaldehyde (MNXM1364673) + 3-methyl-2-oxobutanoate (MNXM732866) = 2-dehydropantoate (MNXM959)
Mass and charge balanced.
Compounds:
- formaldehyde (MNXM1364673; chebi:16842), CH2O, charge 0, SMILES [H]C([H])=O
- 3-methyl-2-oxobutanoate (MNXM732866; chebi:11851), C5H7O3, charge -1, SMILES CC(C)C(=O)C(=O)[O-]
- 2-dehydropantoate (MNXM959; chebi:11561), C6H9O4, charge -1, SMILES CC(C)(CO)C(=O)C(=O)[O-]
EC numbers: 2.1.2.11 (3-methyl-2-oxobutanoate hydroxymethyltransferase); 4.1.2.12 (2-dehydropantoate aldolase)

The same reaction in each source database:
- BiGG 2DHPFALDL (2-dehydropantoate formaldehyde-lyase (3-methyl-2-oxobutanoate-forming)): 3-Methyl-2-oxobutanoate + Formaldehyde = 2-Dehydropantoate
- KEGG R01216 (2-dehydropantoate formaldehyde-lyase (3-methyl-2-oxobutanoate-forming)): 2-Dehydropantoate <=> 3-Methyl-2-oxobutanoic acid + Formaldehyde
- MetaCyc KETOPANTOALDOLASE-RXN: 2-dehydropantoate = formaldehyde + 3-methyl-2-oxobutanoate
- Rhea 23276: 2-dehydropantoate = 3-methyl-2-oxobutanoate + formaldehyde
- ModelSEED rxn00905 (2-dehydropantoate formaldehyde-lyase (3-methyl-2-oxobutanoate-forming); 2-Hydroxy-2-isopropylbutanedioate formaldehyde-lyase; 2-dehydropantoate aldolase; 2-dehydropantoate formaldehyde-lyase; R01216; ketopantoaldolase): 2-Dehydropantoate = Formaldehyde + 3-Methyl-2-oxobutanoate
- VMH 2DHPL: 2-Dehydropantoate => formaldehyde + 3-methyl-2-oxobutanoate
